TBPL1 (TATA-box binding protein like 1)
Homo sapiens, TRRUST v2

Content: regulatory links found by sentence-based text mining and checked by hand

Activated targets (1):
- NF1 (neurofibromin 1): PMID 15767669
